Possible Homo sapiens genes, matched automatically to the figure's text: CYP11A1, HSD3B2, SULT2A1, CYP17A1, CYP11B1, HSD11B2, HSD11B1

Caption: Steroidogenic pathway focused on 11-oxyandrogen and Δ5-steroid sulfate synthesis. CYP11A1, cholesterol side-chain cleavage enzyme; CYP17A1, 17α-hydroxylase/17,20-lyase; HSD3B2, 3β-hydroxysteroid dehydrogenase type 2; CYB5A, cytochrome b5 type A; CYP11B1, 11β-hydroxylase; HSD11B1, 11β-hydroxysteroid dehydrogenase type 1; HSD11B1/2, 11β-hydroxysteroid dehydrogenase type 1 or 2; HSD17B, 17β-hydroxysteroid dehydrogenases; PregS, pregnenolone sulfate; 17OH-Preg, 17α-hydroxypregnenolone; 17OH-PregS, 17OH-Preg sulfate; 17OH-Prog, 17α-hydroxyprogesterone; DHEAS, DHEA sulfate; A4, androstenedione; 11OHA4, 11β-hydroxyandrostenedione; 11OHT, 11β-hydroxytestosterone; 11KA4, 11-ketoandrostenedione; 11KT, 11-ketotestosterone; T, testosterone.
Paper: Circadian rhythms of 11-oxygenated C19 steroids and Δ5-steroid sulfates in healthy men. Adina F Turcu, et al. Eur J Endocrinol. ;185(4):K1-K6. PMC8826489, F1
Pathway figure: Circadian rhythms of 11-oxygenated C19 steroids and Δ5-steroid sulfates in healthy men
